Pathway: L-tyrosine biosynthesis
Organism: Zymomonas mobilis subsp. mobilis (strain ATCC 31821 / ZM4 / CP4)

Class: Amino-acid biosynthesis

Sub-pathway: (4-hydroxyphenyl)pyruvate from prephenate (NAD(+) route)
Step 1 of 1: Cyclohexadienyl dehydrogenase, gene tyrC (ZMO0420), UniProt Q04983, EC 1.3.1.43, 1.3.1.12
  L-arogenate + NAD(+) = L-tyrosine + CO2 + NADH [RHEA:12256] PMID:7916685
  prephenate + NAD(+) = 3-(4-hydroxyphenyl)pyruvate + CO2 + NADH [RHEA:13869] PMID:7916685
  Regulation: Insensitive to feedback inhibition by L-tyrosine.
  Function: Can function as either prephenate dehydrogenase or as arogenate dehydrogenase in the biosynthesis of L-tyrosine. Catalyzes two analogous reactions: converts prephenate to 4-hydroxyphenylpyruvate and transforms L-arogenate to L-tyrosine. Is not able to utilize NADP(+) instead of NAD(+) as cosubstrate.
  Evidence for the pathway: experimental (PMID:7916685)

Sub-pathway: L-tyrosine from L-arogenate (NAD(+) route)
Step 1 of 1: Cyclohexadienyl dehydrogenase, gene tyrC (ZMO0420), UniProt Q04983, EC 1.3.1.43, 1.3.1.12
  L-arogenate + NAD(+) = L-tyrosine + CO2 + NADH [RHEA:12256] PMID:7916685
  prephenate + NAD(+) = 3-(4-hydroxyphenyl)pyruvate + CO2 + NADH [RHEA:13869] PMID:7916685
  Regulation: Insensitive to feedback inhibition by L-tyrosine.
  Evidence for the pathway: experimental (PMID:7916685)
